UMP biosynthesis via salvage pathway in Levilactobacillus brevis (strain ATCC 367 / BCRC 12310 / CIP 105137 / JCM 1170 / LMG 11437 / NCIMB 947 / NCTC 947) (Lactobacillus brevis)

Class: Pyrimidine metabolism

Sub-pathway: UMP from uracil
Step 1 of 1: Uracil phosphoribosyltransferase, gene upp (LVIS_1286), UniProt Q03QY1, EC 2.4.2.9
  UMP + diphosphate = 5-phospho-alpha-D-ribose 1-diphosphate + uracil [RHEA:13017]
  Cofactors: Mg(2+)
  Regulation: Allosterically activated by GTP.
  Function: Catalyzes the conversion of uracil and 5-phospho-alpha-D-ribose 1-diphosphate (PRPP) to UMP and diphosphate.
  Evidence for the pathway: by sequence model
